junbb (ZFIN:ZDB-GENE-040426-2666)
Organism: Danio rerio
Type: Gene Ontology causal activity model

Annotated activities:
- junbb acts causally upstream of or within lymph vessel development [genetic interaction: PMID 26458334]
- junbb acts causally upstream of or within fin regeneration [mutant phenotype: PMID 20144602]